Relations of Homo sapiens SNORD113-4 in Comparative Toxicogenomics Database, through Pathway Commons

SNORD113-4 is affected by DDT [PMID 25014179]; valproic acid [PMID 29154799].